Mylk (myosin, light polypeptide kinase)
Mus musculus, PhosphoSitePlus kinase-substrate dataset

Notation: residue and position, then seven residues on each side, with modifiable residues in lower case

Substrates (2):
- Myl9 (myosin, light polypeptide 9, regulatory): S20 KRPQRAtsNVFAMFD (in vitro, chicken kinase); T19 KKRPQRAtsNVFAMF (in vitro, chicken kinase)
- Tnni3 (troponin I, cardiac 3): T144 RGKFKRPtLRRVRIs in Troponin (in vitro, chicken kinase); S45 KKSKIsAsRKLQLkT (in vitro, chicken kinase); S43 AkKKSKIsAsRKLQL (in vitro, chicken kinase)
